SczA regulon
Streptococcus thermophilus CNRZ1066, RegPrecise 3

Biological process: Zinc resistance
Effector: Zinc ion, (Zn2+)
Regulator family: TetR
Regulator locus tag: str0931
Regulog: SczA - Streptococcaceae
Regulator type: Transcription factor
Regulation mode: repressor
Size: 2 genes in 2 operons
Method: comparative genomics reconstruction; positions are relative to the first gene's start codon

Regulated operons:
Operon czcD
  Site: TGTTCAGTAACGTACA at -114 (score 5.3)
  czcD (str0932): Cobalt-zinc-cadmium resistance protein CzcD
Operon sczA
  Site: TGTACGTTACTGAACA at -35 (score 5.3)
  sczA (str0931): Zinc stress response transcriptional regulator SczA, TetR family
